BioModels MODEL0403888565: Nutsch2005_phototaxis_noncyc_spontaneous (part 4 of 6)

Publication: PMID 17708428

A quantitative model of the switch cycle of an archaeal flagellar motor and its sensory control, Nutsch et al, Biophys. J. 2005 ( 16192281 ) and del Rosario et al, IET Syst. Biol. 2007 17708428 . This is the non-cyclic model for spontaneous simulations used in creating Figure 5C of del Rosario 2007. The value plotted in the figure is ks*A_43(t)/max(ks*A_43(t)), where ks is a model parameter. In the figure, the asymmetric model with 10% and 50% increase in parameter R_cw are compared with data for spontaneous, repellent and attractant stimuli.
There are 5 SBML models provided:
spontaneous simulations (all light parameters Iuv, Ibl and Ior are zero)
repellent dark (sensor via SRII but with Ibl = 0)
repellent light (sensor via SRII)
attractant dark (sensor via SRI but with Iuv=Ior=0)
attractant light (sensor via SRI)
The 5 SBML files are "symmetric" models since the parameters in the clockwise and counter-clockwise directions are equal. For the asymmetric simulations in Figure 5c, parameter R_cw must be increased 10% and 50%.
We provide the following Matlab code to plot figure 5c using the Systems Biology Toolbox:
---- begining of Matlab code
myodeoptions = odeset('AbsTol', 1e-10, 'RelTol', 1e-8);
dark1 = linspace(0, 2, 1000);
lighton = linspace(2, 2+0.02, 100);
dark2 = linspace(2+0.02, 60, 1000)
%for spontaneous, no need to separate since all dark
tspan = [dark1,lighton(2:end),dark2(2:end)];
sbmodspont = SBmodel('Nutsch2005_phototaxis_noncyc_spont.xml');
sbmodrepdark = SBmodel('Nutsch2005_phototaxis_noncyc_rep_dark.xml');
sbmodreplight = SBmodel('Nutsch2005_phototaxis_noncyc_rep_light.xml');
sbmodattdark = SBmodel('Nutsch2005_phototaxis_noncyc_att_dark.xml');
sbmodattlight = SBmodel('Nutsch2005_phototaxis_noncyc_att_light.xml');
R_cw_nominal = SBparameters(sbmodspont, 'R_cw');
R_cw_10inc = R_cw_nominal + 0.1*R_cw_nominal;
R_cw_50inc = R_cw_nominal + 0.5*R_cw_nominal;
sbmodspont10 = SBparameters(sbmodspont, 'R_cw', R_cw_10inc);
sbmodspont50 = SBparameters(sbmodspont, 'R_cw', R_cw_50inc);
clear sbmodspont
sbmodrepdark10 = SBparameters(sbmodrepdark, 'R_cw', R_cw_10inc);
sbmodreplight10 = SBparameters(sbmodreplight, 'R_cw', R_cw_10inc);
sbmodrepdark50 = SBparameters(sbmodrepdark, 'R_cw', R_cw_50inc);
sbmodreplight50 = SBparameters(sbmodreplight, 'R_cw', R_cw_50inc);
clear sbmodrepdark sbmodreplight
sbmodattdark10 = SBparameters(sbmodattdark, 'R_cw', R_cw_10inc);
sbmodattlight10 = SBparameters(sbmodattlight, 'R_cw', R_cw_10inc);
sbmodattdark50 = SBparameters(sbmodattdark, 'R_cw', R_cw_50inc);
sbmodattlight50 = SBparameters(sbmodattlight, 'R_cw', R_cw_50inc);
clear sbmodattdark sbmodattlight
%Asymmetric Spontaneous Simulations, 10% increase in parameter R_cw
sboutput_spont_Rcw10 = SBsimulate(sbmodspont10, 'ode15s', tspan, [], myodeoptions);
%Asymmetric Spontaneous Simulations, 50% increase in parameter R_cw
sboutput_spont_Rcw50 = SBsimulate(sbmodspont50, 'ode15s', tspan, [], myodeoptions);
%Asymmetric Repellent Simulations, 10% increase in parameter R_cw
sboutput_rep_dark1_Rcw10 = SBsimulate(sbmodrepdark10, 'ode15s', dark1, [], myodeoptions);
initcondafterdark1 = sboutput_rep_dark1_Rcw10.statevalues(end,:);
sboutput_rep_light_Rcw10 = SBsimulate(sbmodreplight10, 'ode15s', lighton, initcondafterdark1, myodeoptions);
initcondafterlight = sboutput_rep_light_Rcw10.statevalues(end,:);
sboutput_rep_dark2_Rcw10 = SBsimulate(sbmodrepdark10, 'ode15s', dark2, initcondafterlight, myodeoptions);
%Asymmetric Repellent Simulations, 50% increase in parmaeter R_cw
sboutput_rep_dark1_Rcw50 = SBsimulate(sbmodrepdark50, 'ode15s', dark1, [], myodeoptions);
initcondafterdark1 = sboutput_rep_dark1_Rcw50.statevalues(end,:);
sboutput_rep_light_Rcw50 = SBsimulate(sbmodreplight50, 'ode15s', lighton, initcondafterdark1, myodeoptions);
initcondafterlight = sboutput_rep_light_Rcw50.statevalues(end,:);
sboutput_rep_dark2_Rcw50 = SBsimulate(sbmodrepdark50, 'ode15s', dark2, initcondafterlight, myodeoptions);
%Asymmetric Attractant Simulations, 10% increase in parameter R_cw
sboutput_att_dark1_Rcw10 = SBsimulate(sbmodattdark10, 'ode15s', dark1, [], myodeoptions);
initcondafterdark1 = sboutput_att_dark1_Rcw10.statevalues(end,:);
sboutput_att_light_Rcw10 = SBsimulate(sbmodattlight10, 'ode15s', lighton, initcondafterdark1, myodeoptions);
initcondafterlight = sboutput_att_light_Rcw10.statevalues(end,:);
sboutput_att_dark2_Rcw10 = SBsimulate(sbmodattdark10, 'ode15s', dark2, initcondafterlight, myodeoptions);
%Asymmetric Attractant Simulations, 50% increase in parameter R_cw
sboutput_att_dark1_Rcw50 = SBsimulate(sbmodattdark50, 'ode15s', dark1, [], myodeoptions);
initcondafterdark1 = sboutput_att_dark1_Rcw50.statevalues(end,:);
sboutput_att_light_Rcw50 = SBsimulate(sbmodattlight50, 'ode15s', lighton, initcondafterdark1, myodeoptions);
initcondafterlight = sboutput_att_light_Rcw50.statevalues(end,:);
sboutput_att_dark2_Rcw50 = SBsimulate(sbmodattdark50, 'ode15s', dark2, initcondafterlight, myodeoptions);
A44cwindex = stateindexSB(sbmodspont10, 'A_cw43');
A44ccwindex = stateindexSB(sbmodspont10, 'A_ccw43');
ks_cw = SBparameters(sbmodspont10, 'ks_cw');
ks_cc = SBparameters(sbmodspont10, 'ks_cc');
yfig5cspontRcw10 = (sboutput_spont_Rcw10.statevalues(:, A44cwindex)*ks_cw + sboutput_spont_Rcw10.statevalues(:, A44ccwindex)*ks_cc) / ...
max(sboutput_spont_Rcw10.statevalues(:, A44cwindex)*ks_cw + sboutput_spont_Rcw10.statevalues(:, A44ccwindex)*ks_cc);
yfig5cspontRcw50 = (sboutput_spont_Rcw50.statevalues(:, A44cwindex)*ks_cw + sboutput_spont_Rcw50.statevalues(:, A44ccwindex)*ks_cc) / ...
max(sboutput_spont_Rcw50.statevalues(:, A44cwindex)*ks_cw + sboutput_spont_Rcw50.statevalues(:, A44ccwindex)*ks_cc);
A44cwindex = stateindexSB(sbmodrepdark10, 'A_cw43');
A44ccwindex = stateindexSB(sbmodrepdark10, 'A_ccw43');
ks_cw = SBparameters(sbmodrepdark10, 'ks_cw');
ks_cc = SBparameters(sbmodrepdark10, 'ks_cc');
tfig5crepRcw10 = [sboutput_rep_dark1_Rcw10.time(:)', sboutput_rep_light_Rcw10.time(:)', sboutput_rep_dark2_Rcw10.time(:)'];
A44cwrepRcw10 = [sboutput_rep_dark1_Rcw10.statevalues(:, A44cwindex);
sboutput_rep_light_Rcw10.statevalues(:, A44cwindex);
sboutput_rep_dark2_Rcw10.statevalues(:, A44cwindex)];
A44ccwrepRcw10 = [sboutput_rep_dark1_Rcw10.statevalues(:, A44ccwindex);
sboutput_rep_light_Rcw10.statevalues(:, A44ccwindex);
sboutput_rep_dark2_Rcw10.statevalues(:, A44ccwindex)];
yfig5crepRcw10 = (A44cwrepRcw10*ks_cw + A44ccwrepRcw10*ks_cc) / ...
max(A44cwrepRcw10*ks_cw + A44ccwrepRcw10*ks_cc);
tfig5crepRcw50 = [sboutput_rep_dark1_Rcw50.time(:)', sboutput_rep_light_Rcw50.time(:)', sboutput_rep_dark2_Rcw50.time(:)'];
A44cwrepRcw50 = [sboutput_rep_dark1_Rcw50.statevalues(:, A44cwindex);
sboutput_rep_light_Rcw50.statevalues(:, A44cwindex);
sboutput_rep_dark2_Rcw50.statevalues(:, A44cwindex)];
A44ccwrepRcw50 = [sboutput_rep_dark1_Rcw50.statevalues(:, A44ccwindex);
sboutput_rep_light_Rcw50.statevalues(:, A44ccwindex);
sboutput_rep_dark2_Rcw50.statevalues(:, A44ccwindex)];
yfig5crepRcw50 = (A44cwrepRcw50*ks_cw + A44ccwrepRcw50*ks_cc) / ...
max(A44cwrepRcw50*ks_cw + A44ccwrepRcw50*ks_cc);
A44cwindex = stateindexSB(sbmodattdark10, 'A_cw43');
A44ccwindex = stateindexSB(sbmodattdark10, 'A_ccw43');
ks_cw = SBparameters(sbmodattdark10, 'ks_cw');
ks_cc = SBparameters(sbmodattdark10, 'ks_cc');
tfig5cattRcw10 = [sboutput_att_dark1_Rcw10.time(:)', sboutput_att_light_Rcw10.time(:)', sboutput_att_dark2_Rcw10.time(:)'];
A44cwattRcw10 = [sboutput_att_dark1_Rcw10.statevalues(:, A44cwindex);
sboutput_att_light_Rcw10.statevalues(:, A44cwindex);
sboutput_att_dark2_Rcw10.statevalues(:, A44cwindex)];
A44ccwattRcw10 = [sboutput_att_dark1_Rcw10.statevalues(:, A44ccwindex);
sboutput_att_light_Rcw10.statevalues(:, A44ccwindex);
sboutput_att_dark2_Rcw10.statevalues(:, A44ccwindex)];
yfig5cattRcw10 = (A44cwattRcw10*ks_cw + A44ccwattRcw10*ks_cc) / ...
max(A44cwattRcw10*ks_cw + A44ccwattRcw10*ks_cc);
tfig5cattRcw50 = [sboutput_att_dark1_Rcw50.time(:)', sboutput_att_light_Rcw50.time(:)', sboutput_att_dark2_Rcw50.time(:)'];
A44cwattRcw50 = [sboutput_att_dark1_Rcw50.statevalues(:, A44cwindex);
sboutput_att_light_Rcw50.statevalues(:, A44cwindex);
sboutput_att_dark2_Rcw50.statevalues(:, A44cwindex)];
A44ccwattRcw50 = [sboutput_att_dark1_Rcw50.statevalues(:, A44ccwindex);
sboutput_att_light_Rcw50.statevalues(:, A44ccwindex);
sboutput_att_dark2_Rcw50.statevalues(:, A44ccwindex)];
yfig5cattRcw50 = (A44cwattRcw50*ks_cw + A44ccwattRcw50*ks_cc) / ...
max(A44cwattRcw50*ks_cw + A44ccwattRcw50*ks_cc);
figure
plot(tfig5crepRcw10, yfig5crepRcw10, 'y', 'linewidth', 2)
hold on
plot(tfig5crepRcw50, yfig5crepRcw50, 'k')
legend('R_{cw} increased 10%', 'R_{cw} increased 50%')
plot(sboutput_spont_Rcw10.time, yfig5cspontRcw10, 'y', 'linewidth', 2)
plot(sboutput_spont_Rcw50.time, yfig5cspontRcw50, 'k')
plot(tfig5cattRcw10, yfig5cattRcw10, 'y', 'linewidth', 2)
plot(tfig5cattRcw50, yfig5cattRcw50, 'k')
grid on
myaxis = axis; axis([0 60 0 1.2])
text(1, 1.1, 'repellent'); text(10, 1.1, 'spontaneous'); text(25, 1.1, 'attractant')
xlabel('time, s'); ylabe

394. C_ccw20diss: C_ccw20 => C_ccw19
   rate = C_ccw20 * 20 * kdissC_cc
   with kdissC_cc = 0.03338
395. C_cw21diss: C_cw21 => C_cw20
   rate = C_cw21 * 21 * kdissC_cw
   with kdissC_cw = 0.03338
396. C_ccw21diss: C_ccw21 => C_ccw20
   rate = C_ccw21 * 21 * kdissC_cc
   with kdissC_cc = 0.03338
397. C_cw22diss: C_cw22 => C_cw21
   rate = C_cw22 * 22 * kdissC_cw
   with kdissC_cw = 0.03338
398. C_ccw22diss: C_ccw22 => C_ccw21
   rate = C_ccw22 * 22 * kdissC_cc
   with kdissC_cc = 0.03338
399. C_cw23diss: C_cw23 => C_cw22
   rate = C_cw23 * 23 * kdissC_cw
   with kdissC_cw = 0.03338
400. C_ccw23diss: C_ccw23 => C_ccw22
   rate = C_ccw23 * 23 * kdissC_cc
   with kdissC_cc = 0.03338
401. C_cw24diss: C_cw24 => C_cw23
   rate = C_cw24 * 24 * kdissC_cw
   with kdissC_cw = 0.03338
402. C_ccw24diss: C_ccw24 => C_ccw23
   rate = C_ccw24 * 24 * kdissC_cc
   with kdissC_cc = 0.03338
403. C_cw25diss: C_cw25 => C_cw24
   rate = C_cw25 * 25 * kdissC_cw
   with kdissC_cw = 0.03338
404. C_ccw25diss: C_ccw25 => C_ccw24
   rate = C_ccw25 * 25 * kdissC_cc
   with kdissC_cc = 0.03338
405. C_cw26diss: C_cw26 => C_cw25
   rate = C_cw26 * 26 * kdissC_cw
   with kdissC_cw = 0.03338
406. C_ccw26diss: C_ccw26 => C_ccw25
   rate = C_ccw26 * 26 * kdissC_cc
   with kdissC_cc = 0.03338
407. C_cw27diss: C_cw27 => C_cw26
   rate = C_cw27 * 27 * kdissC_cw
   with kdissC_cw = 0.03338
408. C_ccw27diss: C_ccw27 => C_ccw26
   rate = C_ccw27 * 27 * kdissC_cc
   with kdissC_cc = 0.03338
409. C_cw28diss: C_cw28 => C_cw27
   rate = C_cw28 * 28 * kdissC_cw
   with kdissC_cw = 0.03338
410. C_ccw28diss: C_ccw28 => C_ccw27
   rate = C_ccw28 * 28 * kdissC_cc
   with kdissC_cc = 0.03338
411. C_cw29diss: C_cw29 => C_cw28
   rate = C_cw29 * 29 * kdissC_cw
   with kdissC_cw = 0.03338
412. C_ccw29diss: C_ccw29 => C_ccw28
   rate = C_ccw29 * 29 * kdissC_cc
   with kdissC_cc = 0.03338
413. C_cw30diss: C_cw30 => C_cw29
   rate = C_cw30 * 30 * kdissC_cw
   with kdissC_cw = 0.03338
414. C_ccw30diss: C_ccw30 => C_ccw29
   rate = C_ccw30 * 30 * kdissC_cc
   with kdissC_cc = 0.03338
415. C_cw31diss: C_cw31 => C_cw30
   rate = C_cw31 * 31 * kdissC_cw
   with kdissC_cw = 0.03338
416. C_ccw31diss: C_ccw31 => C_ccw30
   rate = C_ccw31 * 31 * kdissC_cc
   with kdissC_cc = 0.03338
417. C_cw32diss: C_cw32 => C_cw31
   rate = C_cw32 * 32 * kdissC_cw
   with kdissC_cw = 0.03338
418. C_ccw32diss: C_ccw32 => C_ccw31
   rate = C_ccw32 * 32 * kdissC_cc
   with kdissC_cc = 0.03338
419. C_cw33diss: C_cw33 => C_cw32
   rate = C_cw33 * 33 * kdissC_cw
   with kdissC_cw = 0.03338
420. C_ccw33diss: C_ccw33 => C_ccw32
   rate = C_ccw33 * 33 * kdissC_cc
   with kdissC_cc = 0.03338
421. C_cw34diss: C_cw34 => C_cw33
   rate = C_cw34 * 34 * kdissC_cw
   with kdissC_cw = 0.03338
422. C_ccw34diss: C_ccw34 => C_ccw33
   rate = C_ccw34 * 34 * kdissC_cc
   with kdissC_cc = 0.03338
423. C_cw35diss: C_cw35 => C_cw34
   rate = C_cw35 * 35 * kdissC_cw
   with kdissC_cw = 0.03338
424. C_ccw35diss: C_ccw35 => C_ccw34
   rate = C_ccw35 * 35 * kdissC_cc
   with kdissC_cc = 0.03338
425. C_cw36diss: C_cw36 => C_cw35
   rate = C_cw36 * 36 * kdissC_cw
   with kdissC_cw = 0.03338
426. C_ccw36diss: C_ccw36 => C_ccw35
   rate = C_ccw36 * 36 * kdissC_cc
   with kdissC_cc = 0.03338
427. C_cw37diss: C_cw37 => C_cw36
   rate = C_cw37 * 37 * kdissC_cw
   with kdissC_cw = 0.03338
428. C_ccw37diss: C_ccw37 => C_ccw36
   rate = C_ccw37 * 37 * kdissC_cc
   with kdissC_cc = 0.03338
429. C_cw38diss: C_cw38 => C_cw37
   rate = C_cw38 * 38 * kdissC_cw
   with kdissC_cw = 0.03338
430. C_ccw38diss: C_ccw38 => C_ccw37
   rate = C_ccw38 * 38 * kdissC_cc
   with kdissC_cc = 0.03338
431. C_cw39diss: C_cw39 => C_cw38
   rate = C_cw39 * 39 * kdissC_cw
   with kdissC_cw = 0.03338
432. C_ccw39diss: C_ccw39 => C_ccw38
   rate = C_ccw39 * 39 * kdissC_cc
   with kdissC_cc = 0.03338
433. C_cw40diss: C_cw40 => C_cw39
   rate = C_cw40 * 40 * kdissC_cw
   with kdissC_cw = 0.03338
434. C_ccw40diss: C_ccw40 => C_ccw39
   rate = C_ccw40 * 40 * kdissC_cc
   with kdissC_cc = 0.03338
435. C_cw41diss: C_cw41 => C_cw40
   rate = C_cw41 * 41 * kdissC_cw
   with kdissC_cw = 0.03338
436. C_ccw41diss: C_ccw41 => C_ccw40
   rate = C_ccw41 * 41 * kdissC_cc
   with kdissC_cc = 0.03338
437. C_cw42diss: C_cw42 => C_cw41
   rate = C_cw42 * 42 * kdissC_cw
   with kdissC_cw = 0.03338
438. C_ccw42diss: C_ccw42 => C_ccw41
   rate = C_ccw42 * 42 * kdissC_cc
   with kdissC_cc = 0.03338
439. C_cw43diss: C_cw43 => C_cw42
   rate = C_cw43 * 43 * kdissC_cw
   with kdissC_cw = 0.03338
440. C_ccw43diss: C_ccw43 => C_ccw42
   rate = C_ccw43 * 43 * kdissC_cc
   with kdissC_cc = 0.03338
441. C_cw44diss: C_cw44 => C_cw43
   rate = C_cw44 * 44 * kdissC_cw
   with kdissC_cw = 0.03338
442. C_ccw44diss: C_ccw44 => C_ccw43
   rate = C_ccw44 * 44 * kdissC_cc
   with kdissC_cc = 0.03338
443. C_cw0toA0_cw: C_cw0 => A_cw0
   rate = C_cw0 * k20_cw * exp(0 * C_cw)
   with k20_cw = 2.07e-09, C_cw = 0.6
444. C_ccw0toA0_ccw: C_ccw0 => A_ccw0
   rate = C_ccw0 * k20_cc * exp(0 * C_cc)
   with k20_cc = 2.07e-09, C_cc = 0.6
445. C_cw1toA0_cw: C_cw1 => A_cw0
   rate = C_cw1 * k20_cw * exp(1 * C_cw)
   with k20_cw = 2.07e-09, C_cw = 0.6
446. C_ccw1toA0_ccw: C_ccw1 => A_ccw0
   rate = C_ccw1 * k20_cc * exp(1 * C_cc)
   with k20_cc = 2.07e-09, C_cc = 0.6
447. C_cw2toA0_cw: C_cw2 => A_cw0
   rate = C_cw2 * k20_cw * exp(2 * C_cw)
   with k20_cw = 2.07e-09, C_cw = 0.6
448. C_ccw2toA0_ccw: C_ccw2 => A_ccw0
   rate = C_ccw2 * k20_cc * exp(2 * C_cc)
   with k20_cc = 2.07e-09, C_cc = 0.6
449. C_cw3toA0_cw: C_cw3 => A_cw0
   rate = C_cw3 * k20_cw * exp(3 * C_cw)
   with k20_cw = 2.07e-09, C_cw = 0.6
450. C_ccw3toA0_ccw: C_ccw3 => A_ccw0
   rate = C_ccw3 * k20_cc * exp(3 * C_cc)
   with k20_cc = 2.07e-09, C_cc = 0.6
451. C_cw4toA0_cw: C_cw4 => A_cw0
   rate = C_cw4 * k20_cw * exp(4 * C_cw)
   with k20_cw = 2.07e-09, C_cw = 0.6
452. C_ccw4toA0_ccw: C_ccw4 => A_ccw0
   rate = C_ccw4 * k20_cc * exp(4 * C_cc)
   with k20_cc = 2.07e-09, C_cc = 0.6
453. C_cw5toA0_cw: C_cw5 => A_cw0
   rate = C_cw5 * k20_cw * exp(5 * C_cw)
   with k20_cw = 2.07e-09, C_cw = 0.6
454. C_ccw5toA0_ccw: C_ccw5 => A_ccw0
   rate = C_ccw5 * k20_cc * exp(5 * C_cc)
   with k20_cc = 2.07e-09, C_cc = 0.6
455. C_cw6toA0_cw: C_cw6 => A_cw0
   rate = C_cw6 * k20_cw * exp(6 * C_cw)
   with k20_cw = 2.07e-09, C_cw = 0.6
456. C_ccw6toA0_ccw: C_ccw6 => A_ccw0
   rate = C_ccw6 * k20_cc * exp(6 * C_cc)
   with k20_cc = 2.07e-09, C_cc = 0.6
457. C_cw7toA0_cw: C_cw7 => A_cw0
   rate = C_cw7 * k20_cw * exp(7 * C_cw)
   with k20_cw = 2.07e-09, C_cw = 0.6
458. C_ccw7toA0_ccw: C_ccw7 => A_ccw0
   rate = C_ccw7 * k20_cc * exp(7 * C_cc)
   with k20_cc = 2.07e-09, C_cc = 0.6
459. C_cw8toA0_cw: C_cw8 => A_cw0
   rate = C_cw8 * k20_cw * exp(8 * C_cw)
   with k20_cw = 2.07e-09, C_cw = 0.6
460. C_ccw8toA0_ccw: C_ccw8 => A_ccw0
   rate = C_ccw8 * k20_cc * exp(8 * C_cc)
   with k20_cc = 2.07e-09, C_cc = 0.6
461. C_cw9toA0_cw: C_cw9 => A_cw0
   rate = C_cw9 * k20_cw * exp(9 * C_cw)
   with k20_cw = 2.07e-09, C_cw = 0.6
462. C_ccw9toA0_ccw: C_ccw9 => A_ccw0
   rate = C_ccw9 * k20_cc * exp(9 * C_cc)
   with k20_cc = 2.07e-09, C_cc = 0.6
463. C_cw10toA0_cw: C_cw10 => A_cw0
   rate = C_cw10 * k20_cw * exp(10 * C_cw)
   with k20_cw = 2.07e-09, C_cw = 0.6
464. C_ccw10toA0_ccw: C_ccw10 => A_ccw0
   rate = C_ccw10 * k20_cc * exp(10 * C_cc)
   with k20_cc = 2.07e-09, C_cc = 0.6
465. C_cw11toA0_cw: C_cw11 => A_cw0
   rate = C_cw11 * k20_cw * exp(11 * C_cw)
   with k20_cw = 2.07e-09, C_cw = 0.6
466. C_ccw11toA0_ccw: C_ccw11 => A_ccw0
   rate = C_ccw11 * k20_cc * exp(11 * C_cc)
   with k20_cc = 2.07e-09, C_cc = 0.6
467. C_cw12toA0_cw: C_cw12 => A_cw0
   rate = C_cw12 * k20_cw * exp(12 * C_cw)
   with k20_cw = 2.07e-09, C_cw = 0.6
468. C_ccw12toA0_ccw: C_ccw12 => A_ccw0
   rate = C_ccw12 * k20_cc * exp(12 * C_cc)
   with k20_cc = 2.07e-09, C_cc = 0.6
469. C_cw13toA0_cw: C_cw13 => A_cw0
   rate = C_cw13 * k20_cw * exp(13 * C_cw)
   with k20_cw = 2.07e-09, C_cw = 0.6
470. C_ccw13toA0_ccw: C_ccw13 => A_ccw0
   rate = C_ccw13 * k20_cc * exp(13 * C_cc)
   with k20_cc = 2.07e-09, C_cc = 0.6
471. C_cw14toA0_cw: C_cw14 => A_cw0
   rate = C_cw14 * k20_cw * exp(14 * C_cw)
   with k20_cw = 2.07e-09, C_cw = 0.6
472. C_ccw14toA0_ccw: C_ccw14 => A_ccw0
   rate = C_ccw14 * k20_cc * exp(14 * C_cc)
   with k20_cc = 2.07e-09, C_cc = 0.6
473. C_cw15toA0_cw: C_cw15 => A_cw0
   rate = C_cw15 * k20_cw * exp(15 * C_cw)
   with k20_cw = 2.07e-09, C_cw = 0.6
474. C_ccw15toA0_ccw: C_ccw15 => A_ccw0
   rate = C_ccw15 * k20_cc * exp(15 * C_cc)
   with k20_cc = 2.07e-09, C_cc = 0.6
475. C_cw16toA0_cw: C_cw16 => A_cw0
   rate = C_cw16 * k20_cw * exp(16 * C_cw)
   with k20_cw = 2.07e-09, C_cw = 0.6
476. C_ccw16toA0_ccw: C_ccw16 => A_ccw0
   rate = C_ccw16 * k20_cc * exp(16 * C_cc)
   with k20_cc = 2.07e-09, C_cc = 0.6
477. C_cw17toA0_cw: C_cw17 => A_cw0
   rate = C_cw17 * k20_cw * exp(17 * C_cw)
   with k20_cw = 2.07e-09, C_cw = 0.6
478. C_ccw17toA0_ccw: C_ccw17 => A_ccw0
   rate = C_ccw17 * k20_cc * exp(17 * C_cc)
   with k20_cc = 2.07e-09, C_cc = 0.6
479. C_cw18toA0_cw: C_cw18 => A_cw0
   rate = C_cw18 * k20_cw * exp(18 * C_cw)
   with k20_cw = 2.07e-09, C_cw = 0.6
480. C_ccw18toA0_ccw: C_ccw18 => A_ccw0
   rate = C_ccw18 * k20_cc * exp(18 * C_cc)
   with k20_cc = 2.07e-09, C_cc = 0.6
481. C_cw19toA0_cw: C_cw19 => A_cw0
   rate = C_cw19 * k20_cw * exp(19 * C_cw)
   with k20_cw = 2.07e-09, C_cw = 0.6
482. C_ccw19toA0_ccw: C_ccw19 => A_ccw0
   rate = C_ccw19 * k20_cc * exp(19 * C_cc)
   with k20_cc = 2.07e-09, C_cc = 0.6
483. C_cw20toA0_cw: C_cw20 => A_cw0
   rate = C_cw20 * k20_cw * exp(20 * C_cw)
   with k20_cw = 2.07e-09, C_cw = 0.6
484. C_ccw20toA0_ccw: C_ccw20 => A_ccw0
   rate = C_ccw20 * k20_cc * exp(20 * C_cc)
   with k20_cc = 2.07e-09, C_cc = 0.6
485. C_cw21toA0_cw: C_cw21 => A_cw0
   rate = C_cw21 * k20_cw * exp(21 * C_cw)
   with k20_cw = 2.07e-09, C_cw = 0.6
486. C_ccw21toA0_ccw: C_ccw21 => A_ccw0
   rate = C_ccw21 * k20_cc * exp(21 * C_cc)
   with k20_cc = 2.07e-09, C_cc = 0.6
487. C_cw22toA0_cw: C_cw22 => A_cw0
   rate = C_cw22 * k20_cw * exp(22 * C_cw)
   with k20_cw = 2.07e-09, C_cw = 0.6
488. C_ccw22toA0_ccw: C_ccw22 => A_ccw0
   rate = C_ccw22 * k20_cc * exp(22 * C_cc)
   with k20_cc = 2.07e-09, C_cc = 0.6
489. C_cw23toA0_cw: C_cw23 => A_cw0
   rate = C_cw23 * k20_cw * exp(23 * C_cw)
   with k20_cw = 2.07e-09, C_cw = 0.6
490. C_ccw23toA0_ccw: C_ccw23 => A_ccw0
   rate = C_ccw23 * k20_cc * exp(23 * C_cc)
   with k20_cc = 2.07e-09, C_cc = 0.6
491. C_cw24toA0_cw: C_cw24 => A_cw0
   rate = C_cw24 * k20_cw * exp(24 * C_cw)
   with k20_cw = 2.07e-09, C_cw = 0.6
492. C_ccw24toA0_ccw: C_ccw24 => A_ccw0
   rate = C_ccw24 * k20_cc * exp(24 * C_cc)
   with k20_cc = 2.07e-09, C_cc = 0.6
493. C_cw25toA0_cw: C_cw25 => A_cw0
   rate = C_cw25 * k20_cw * exp(25 * C_cw)
   with k20_cw = 2.07e-09, C_cw = 0.6
494. C_ccw25toA0_ccw: C_ccw25 => A_ccw0
   rate = C_ccw25 * k20_cc * exp(25 * C_cc)
   with k20_cc = 2.07e-09, C_cc = 0.6
495. C_cw26toA0_cw: C_cw26 => A_cw0
   rate = C_cw26 * k20_cw * exp(26 * C_cw)
   with k20_cw = 2.07e-09, C_cw = 0.6
496. C_ccw26toA0_ccw: C_ccw26 => A_ccw0
   rate = C_ccw26 * k20_cc * exp(26 * C_cc)
   with k20_cc = 2.07e-09, C_cc = 0.6
497. C_cw27toA0_cw: C_cw27 => A_cw0
   rate = C_cw27 * k20_cw * exp(27 * C_cw)
   with k20_cw = 2.07e-09, C_cw = 0.6
498. C_ccw27toA0_ccw: C_ccw27 => A_ccw0
   rate = C_ccw27 * k20_cc * exp(27 * C_cc)
   with k20_cc = 2.07e-09, C_cc = 0.6
499. C_cw28toA0_cw: C_cw28 => A_cw0
   rate = C_cw28 * k20_cw * exp(28 * C_cw)
   with k20_cw = 2.07e-09, C_cw = 0.6
500. C_ccw28toA0_ccw: C_ccw28 => A_ccw0
   rate = C_ccw28 * k20_cc * exp(28 * C_cc)
   with k20_cc = 2.07e-09, C_cc = 0.6
501. C_cw29toA0_cw: C_cw29 => A_cw0
   rate = C_cw29 * k20_cw * exp(29 * C_cw)
   with k20_cw = 2.07e-09, C_cw = 0.6
502. C_ccw29toA0_ccw: C_ccw29 => A_ccw0
   rate = C_ccw29 * k20_cc * exp(29 * C_cc)
   with k20_cc = 2.07e-09, C_cc = 0.6
503. C_cw30toA0_cw: C_cw30 => A_cw0
   rate = C_cw30 * k20_cw * exp(30 * C_cw)
   with k20_cw = 2.07e-09, C_cw = 0.6
504. C_ccw30toA0_ccw: C_ccw30 => A_ccw0
   rate = C_ccw30 * k20_cc * exp(30 * C_cc)
   with k20_cc = 2.07e-09, C_cc = 0.6
505. C_cw31toA0_cw: C_cw31 => A_cw0
   rate = C_cw31 * k20_cw * exp(31 * C_cw)
   with k20_cw = 2.07e-09, C_cw = 0.6
506. C_ccw31toA0_ccw: C_ccw31 => A_ccw0
   rate = C_ccw31 * k20_cc * exp(31 * C_cc)
   with k20_cc = 2.07e-09, C_cc = 0.6
507. C_cw32toA0_cw: C_cw32 => A_cw0
   rate = C_cw32 * k20_cw * exp(32 * C_cw)
   with k20_cw = 2.07e-09, C_cw = 0.6
508. C_ccw32toA0_ccw: C_ccw32 => A_ccw0
   rate = C_ccw32 * k20_cc * exp(32 * C_cc)
   with k20_cc = 2.07e-09, C_cc = 0.6
509. C_cw33toA0_cw: C_cw33 => A_cw0
   rate = C_cw33 * k20_cw * exp(33 * C_cw)
   with k20_cw = 2.07e-09, C_cw = 0.6
510. C_ccw33toA0_ccw: C_ccw33 => A_ccw0
   rate = C_ccw33 * k20_cc * exp(33 * C_cc)
   with k20_cc = 2.07e-09, C_cc = 0.6
511. C_cw34toA0_cw: C_cw34 => A_cw0
   rate = C_cw34 * k20_cw * exp(34 * C_cw)
   with k20_cw = 2.07e-09, C_cw = 0.6
512. C_ccw34toA0_ccw: C_ccw34 => A_ccw0
   rate = C_ccw34 * k20_cc * exp(34 * C_cc)
   with k20_cc = 2.07e-09, C_cc = 0.6
513. C_cw35toA0_cw: C_cw35 => A_cw0
   rate = C_cw35 * k20_cw * exp(35 * C_cw)
   with k20_cw = 2.07e-09, C_cw = 0.6
514. C_ccw35toA0_ccw: C_ccw35 => A_ccw0
   rate = C_ccw35 * k20_cc * exp(35 * C_cc)
   with k20_cc = 2.07e-09, C_cc = 0.6
515. C_cw36toA0_cw: C_cw36 => A_cw0
   rate = C_cw36 * k20_cw * exp(36 * C_cw)
   with k20_cw = 2.07e-09, C_cw = 0.6
516. C_ccw36toA0_ccw: C_ccw36 => A_ccw0
   rate = C_ccw36 * k20_cc * exp(36 * C_cc)
   with k20_cc = 2.07e-09, C_cc = 0.6
517. C_cw37toA0_cw: C_cw37 => A_cw0
   rate = C_cw37 * k20_cw * exp(37 * C_cw)
   with k20_cw = 2.07e-09, C_cw = 0.6
518. C_ccw37toA0_ccw: C_ccw37 => A_ccw0
   rate = C_ccw37 * k20_cc * exp(37 * C_cc)
   with k20_cc = 2.07e-09, C_cc = 0.6
519. C_cw38toA0_cw: C_cw38 => A_cw0
   rate = C_cw38 * k20_cw * exp(38 * C_cw)
   with k20_cw = 2.07e-09, C_cw = 0.6
520. C_ccw38toA0_ccw: C_ccw38 => A_ccw0
   rate = C_ccw38 * k20_cc * exp(38 * C_cc)
   with k20_cc = 2.07e-09, C_cc = 0.6
521. C_cw39toA0_cw: C_cw39 => A_cw0
   rate = C_cw39 * k20_cw * exp(39 * C_cw)
   with k20_cw = 2.07e-09, C_cw = 0.6
522. C_ccw39toA0_ccw: C_ccw39 => A_ccw0
   rate = C_ccw39 * k20_cc * exp(39 * C_cc)
   with k20_cc = 2.07e-09, C_cc = 0.6
523. C_cw40toA0_cw: C_cw40 => A_cw0
   rate = C_cw40 * k20_cw * exp(40 * C_cw)
   with k20_cw = 2.07e-09, C_cw = 0.6
524. C_ccw40toA0_ccw: C_ccw40 => A_ccw0
   rate = C_ccw40 * k20_cc * exp(40 * C_cc)
   with k20_cc = 2.07e-09, C_cc = 0.6
525. C_cw41toA0_cw: C_cw41 => A_cw0
   rate = C_cw41 * k20_cw * exp(41 * C_cw)
   with k20_cw = 2.07e-09, C_cw = 0.6
526. C_ccw41toA0_ccw: C_ccw41 => A_ccw0
   rate = C_ccw41 * k20_cc * exp(41 * C_cc)
   with k20_cc = 2.07e-09, C_cc = 0.6
527. C_cw42toA0_cw: C_cw42 => A_cw0
   rate = C_cw42 * k20_cw * exp(42 * C_cw)
   with k20_cw = 2.07e-09, C_cw = 0.6
528. C_ccw42toA0_ccw: C_ccw42 => A_ccw0
   rate = C_ccw42 * k20_cc * exp(42 * C_cc)
   with k20_cc = 2.07e-09, C_cc = 0.6
529. C_cw43toA0_cw: C_cw43 => A_cw0
   rate = C_cw43 * k20_cw * exp(43 * C_cw)
   with k20_cw = 2.07e-09, C_cw = 0.6
530. C_ccw43toA0_ccw: C_ccw43 => A_ccw0
   rate = C_ccw43 * k20_cc * exp(43 * C_cc)
   with k20_cc = 2.07e-09, C_cc = 0.6
531. C_cw44toA0_cw: C_cw44 => A_cw0
   rate = C_cw44 * k20_cw * exp(44 * C_cw)
   with k20_cw = 2.07e-09, C_cw = 0.6
532. C_ccw44toA0_ccw: C_ccw44 => A_ccw0
   rate = C_ccw44 * k20_cc * exp(44 * C_cc)
   with k20_cc = 2.07e-09, C_cc = 0.6
533. Aconfchange_cw0: A_cw0 => A_cw1
   rate = A_cw0 * (44 - 0) * ks_cw
   with ks_cw = 7
534. Aconfchange_ccw0: A_ccw0 => A_ccw1
   rate = A_ccw0 * (44 - 0) * ks_cc
   with ks_cc = 7
535. Aconfchange_cw1: A_cw1 => A_cw2
   rate = A_cw1 * (44 - 1) * ks_cw
   with ks_cw = 7
536. Aconfchange_ccw1: A_ccw1 => A_ccw2
   rate = A_ccw1 * (44 - 1) * ks_cc
   with ks_cc = 7
537. Aconfchange_cw2: A_cw2 => A_cw3
   rate = A_cw2 * (44 - 2) * ks_cw
   with ks_cw = 7
538. Aconfchange_ccw2: A_ccw2 => A_ccw3
   rate = A_ccw2 * (44 - 2) * ks_cc
   with ks_cc = 7
539. Aconfchange_cw3: A_cw3 => A_cw4
   rate = A_cw3 * (44 - 3) * ks_cw
   with ks_cw = 7
540. Aconfchange_ccw3: A_ccw3 => A_ccw4
   rate = A_ccw3 * (44 - 3) * ks_cc
   with ks_cc = 7
541. Aconfchange_cw4: A_cw4 => A_cw5
   rate = A_cw4 * (44 - 4) * ks_cw
   with ks_cw = 7
542. Aconfchange_ccw4: A_ccw4 => A_ccw5
   rate = A_ccw4 * (44 - 4) * ks_cc
   with ks_cc = 7
543. Aconfchange_cw5: A_cw5 => A_cw6
   rate = A_cw5 * (44 - 5) * ks_cw
   with ks_cw = 7
544. Aconfchange_ccw5: A_ccw5 => A_ccw6
   rate = A_ccw5 * (44 - 5) * ks_cc
   with ks_cc = 7
545. Aconfchange_cw6: A_cw6 => A_cw7
   rate = A_cw6 * (44 - 6) * ks_cw
   with ks_cw = 7
546. Aconfchange_ccw6: A_ccw6 => A_ccw7
   rate = A_ccw6 * (44 - 6) * ks_cc
   with ks_cc = 7
547. Aconfchange_cw7: A_cw7 => A_cw8
   rate = A_cw7 * (44 - 7) * ks_cw
   with ks_cw = 7
548. Aconfchange_ccw7: A_ccw7 => A_ccw8
   rate = A_ccw7 * (44 - 7) * ks_cc
   with ks_cc = 7
549. Aconfchange_cw8: A_cw8 => A_cw9
   rate = A_cw8 * (44 - 8) * ks_cw
   with ks_cw = 7
550. Aconfchange_ccw8: A_ccw8 => A_ccw9
   rate = A_ccw8 * (44 - 8) * ks_cc
   with ks_cc = 7
551. Aconfchange_cw9: A_cw9 => A_cw10
   rate = A_cw9 * (44 - 9) * ks_cw
   with ks_cw = 7
552. Aconfchange_ccw9: A_ccw9 => A_ccw10
   rate = A_ccw9 * (44 - 9) * ks_cc
   with ks_cc = 7
553. Aconfchange_cw10: A_cw10 => A_cw11
   rate = A_cw10 * (44 - 10) * ks_cw
   with ks_cw = 7
554. Aconfchange_ccw10: A_ccw10 => A_ccw11
   rate = A_ccw10 * (44 - 10) * ks_cc
   with ks_cc = 7
555. Aconfchange_cw11: A_cw11 => A_cw12
   rate = A_cw11 * (44 - 11) * ks_cw
   with ks_cw = 7
556. Aconfchange_ccw11: A_ccw11 => A_ccw12
   rate = A_ccw11 * (44 - 11) * ks_cc
   with ks_cc = 7
557. Aconfchange_cw12: A_cw12 => A_cw13
   rate = A_cw12 * (44 - 12) * ks_cw
   with ks_cw = 7
558. Aconfchange_ccw12: A_ccw12 => A_ccw13
   rate = A_ccw12 * (44 - 12) * ks_cc
   with ks_cc = 7
559. Aconfchange_cw13: A_cw13 => A_cw14
   rate = A_cw13 * (44 - 13) * ks_cw
   with ks_cw = 7
560. Aconfchange_ccw13: A_ccw13 => A_ccw14
   rate = A_ccw13 * (44 - 13) * ks_cc
   with ks_cc = 7
561. Aconfchange_cw14: A_cw14 => A_cw15
   rate = A_cw14 * (44 - 14) * ks_cw
   with ks_cw = 7
562. Aconfchange_ccw14: A_ccw14 => A_ccw15
   rate = A_ccw14 * (44 - 14) * ks_cc
   with ks_cc = 7
563. Aconfchange_cw15: A_cw15 => A_cw16
   rate = A_cw15 * (44 - 15) * ks_cw
   with ks_cw = 7
564. Aconfchange_ccw15: A_ccw15 => A_ccw16
   rate = A_ccw15 * (44 - 15) * ks_cc
   with ks_cc = 7
565. Aconfchange_cw16: A_cw16 => A_cw17
   rate = A_cw16 * (44 - 16) * ks_cw
   with ks_cw = 7
566. Aconfchange_ccw16: A_ccw16 => A_ccw17
   rate = A_ccw16 * (44 - 16) * ks_cc
   with ks_cc = 7
567. Aconfchange_cw17: A_cw17 => A_cw18
   rate = A_cw17 * (44 - 17) * ks_cw
   with ks_cw = 7
568. Aconfchange_ccw17: A_ccw17 => A_ccw18
   rate = A_ccw17 * (44 - 17) * ks_cc
   with ks_cc = 7
569. Aconfchange_cw18: A_cw18 => A_cw19
   rate = A_cw18 * (44 - 18) * ks_cw
   with ks_cw = 7
570. Aconfchange_ccw18: A_ccw18 => A_ccw19
   rate = A_ccw18 * (44 - 18) * ks_cc
   with ks_cc = 7
571. Aconfchange_cw19: A_cw19 => A_cw20
   rate = A_cw19 * (44 - 19) * ks_cw
   with ks_cw = 7
572. Aconfchange_ccw19: A_ccw19 => A_ccw20
   rate = A_ccw19 * (44 - 19) * ks_cc
   with ks_cc = 7
573. Aconfchange_cw20: A_cw20 => A_cw21
   rate = A_cw20 * (44 - 20) * ks_cw
   with ks_cw = 7
574. Aconfchange_ccw20: A_ccw20 => A_ccw21
   rate = A_ccw20 * (44 - 20) * ks_cc
   with ks_cc = 7